Pathway figure: Proposed mechanisms of TRIP13 functions in BCa
Paper: Increased expression of TRIP13 drives the tumorigenesis of bladder cancer in association with the EGFR signaling pathway. Yanjun Gao, et al. Int J Biol Sci. 2019;15(7):1488-1499. PMC6643140, F7
Text mining of the figure suggests these Homo sapiens genes: TRIP13, CDH1, ID1, EGFR
Text mining of the figure suggests these Mus musculus genes: Trip13, Cdh1, Id1, Egfr

Caption: Proposed mechanisms of TRIP13 functions in BCa. TRIP13 directly binds to EGFR and promotes the activation of EGFR signaling and its downstream signaling pathways, thus contributing to the aggressive characteristics of BCa.
